Reaction: Indole + L-serine = L-tryptophan + H2O
Not balanced or not checked.
Compounds:
- Indole (MNXM1093234; biggM:ind)
- L-serine (MNXM737787; chebi:33384), C3H7NO3, charge 0, SMILES [NH3+][C@@H](CO)C(=O)[O-]
- L-tryptophan (MNXM741553; chebi:57912), C11H12N2O2, charge 0, SMILES [NH3+][C@@H](CC1=CNC2=C1C=CC=C2)C(=O)[O-]
- H2O (WATER; mnx:WATER), H2O, charge 0, SMILES [H]O[H]

The same reaction in each source database:
- BiGG: H2O H2O + L-Tryptophan = L-Serine + Indole

Names: Tryptophan synthase

Source identifiers: BiGG TRPS2_1
MetaNetX MNXR163091
